Trav7-2 (MGI:MGI:3649607)
GO-CAM causal activity model. Organism: Mus musculus.

Annotated activities:
- Trav7-2 acts causally upstream of or within chronic inflammatory response to antigenic stimulus [PMID 28561797]
- Trav7-2 acts causally upstream of or within response to metal ion [PMID 28561797]
- Trav7-2 acts causally upstream of or within T cell receptor signaling pathway [PMID 28561797]
Other statements:
- Trav7-2 has no recorded location [GO_REF:0000015]